Candidate Homo sapiens genes, from OCR of the figure and alias matching: EGFR, IRF3, STAT5A, CGAS, FASN, NRG4, ERBB4
Candidate Mus musculus genes, from OCR of the figure and alias matching: Egfr, Irf3, Stat5a, Cgas, Fasn, Nrg4, Erbb4

Caption: Aerobic exercise - mediated Nrg4/STING pathway in regulating hepatic - adipose tissue metabolic crosstalk. In adipose tissue (right), exercise triggers growth factor binding to EGFR, activating an intracellular cascade that promotes PPARγ nuclear translocation where PPARγ then drives Nrg4 transcription and secreted Nrq4 binds to hepatocyte ErbB4 receptors. In hepatocytes (left), Nrg4-ErbB4 signaling activates the PI3K-AKT axis, which phosphorylates and suppresses cGAS activation to in turn inhibit the cGAS-STING pathway and downstream IRF3/NF-κB inflammatory signaling such as reducing IL − 6, TNF-α, and IL-8, while Nrg4-induced signaling also modulates lipogenic pathways through phosphorylated STAT5a binding RXR to inhibit LXR-mediated SREBP-1c and Fasn transcription, thereby curbing hepatic lipogenesis
Paper: Unlocking the benefits of aerobic exercise for MAFLD: a comprehensive mechanistic analysis. Wenting Zhang, et al. J Transl Med. 2026;24(NA). PMC12802310, F4
Pathway figure: Aerobic exercise - mediated Nrg4/STING pathway in regulating hepatic - adipose tissue metabolic crosstalk
